Pathway figure: Hot topic: Thermosensing in plants
Paper: Hot topic: Thermosensing in plants. Scott Hayes, et al. Plant Cell Environ. 2021 Jul;44(7):2018-2033. PMC8358962, F3

Caption: Sensing and signalling of heat stress at the chloroplast. Exposure to moderate heat has various direct consequences for chloroplast proteins and membranes, which trigger rescue pathways. In the thylakoidal membrane, LHCII proteins aggregate, which leads to an excess of its major lipid constituent, the non‐bilayer prone glycerolipid MGDG. As a consequence, a non‐bilayer structure (the HII phase) emerges, which consists of MGDG organized in hexagonally stacked tubules. The xanthophyll cycle enzyme, violaxanthin de‐epoxidase (VDE), recruits specifically to the HII phase in the thylakoid lumen, catalysing the synthesis of zeaxanthin (ZEA) from its precursors, violaxanthin (VIO) and antheraxanthin (ANT). The HII phase remains attached, which allows for free diffusion of the photoprotective xanthophylls to the thylakoid. VIPP1 and sHSP recruit to the thylakoid membrane under heat stress, as they recognize membrane packing defects. They protect thylakoid membrane and PSII integrity. Heat stress is signalled in the chloroplast by a rapid Ca2+ increase in the stroma which depends on the activity of the calcium sensor CAS. Furthermore, heat induces breakdown of the envelope desaturase FAD8, responsible for synthesis of polyunsaturated fatty acids. This causes an adaptive decrease in membrane desaturation. The isoprenoid biosynthesis intermediate MEcPP accumulates due to a high light/temperature‐induced bottleneck in the pathway. MEcPP, together with H2O2 resulting from excess excitation energy, and other stress‐induced molecules, serve as retrograde signals to regulate heat stress response genes in the nucleus
